Organism: Salmonella heidelberg (strain SL476)

Sub-pathway: D-xylulose 5-phosphate from L-ascorbate
Step 1 of 4: Probable L-ascorbate-6-phosphate lactonase UlaG, gene ulaG (SeHA_C4800), UniProt B4TFC6, EC 3.1.1.-
  L-ascorbate 6-phosphate + H2O = 3-dehydro-L-gulonate 6-phosphate [RHEA:28803]
  Cofactors: a divalent metal cation
  Location: Cytoplasm
  Function: Probably catalyzes the hydrolysis of L-ascorbate-6-P into 3-keto-L-gulonate-6-P. Is essential for L-ascorbate utilization under anaerobic conditions.
  Evidence for the pathway: by sequence model
Step 2 of 4: 3-keto-L-gulonate-6-phosphate decarboxylase UlaD, gene ulaD (SeHA_C4804), UniProt B4TFD0, EC 4.1.1.85
  3-dehydro-L-gulonate 6-phosphate + H(+) = L-xylulose 5-phosphate + CO2 [RHEA:14353]
  Cofactors: Mg(2+)
  Evidence for the pathway: by sequence model
Step 3 of 4: L-ribulose-5-phosphate 3-epimerase UlaE, gene ulaE (SeHA_C4805), UniProt B4TFD1, EC 5.1.3.22
  L-ribulose 5-phosphate = L-xylulose 5-phosphate [RHEA:18497]
  Function: Catalyzes the isomerization of L-xylulose-5-phosphate to L-ribulose-5-phosphate. Is involved in the anaerobic L-ascorbate utilization.
  Evidence for the pathway: by sequence model

Pathway: L-ascorbate degradation (cofactor degradation) in Salmonella heidelberg (strain SL476).
